KIP2 binds tubulin, is a microtubule + end polymerase, and inhibits MT catastrophe; BIK1 is involved in SPB localization of KIP2
GO-CAM causal activity model. Organism: Saccharomyces cerevisiae S288C.
Gene products: BIK1, KIP2

Activities in causal order:
1. microtubule plus end polymerase activity, enabled by KIP2 [direct assay: PMID 26576948]
   part of: microtubule polymerization [PMID 26576948]

2. activity of KIP2 [mutant phenotype: PMID 37093124]
   is causally upstream of or within negative regulation of microtubule depolymerization [mutant phenotype: PMID 37093124]

3. activity of BIK1 [mutant phenotype: PMID 37093124]
   is causally upstream of or within step 4 (protein localization to mitotic spindle pole body) [mutant phenotype: PMID 37093124]

4. protein localization to mitotic spindle pole body
   input: KIP2 [PMID 37093124]

5. tubulin binding, enabled by KIP2 [direct assay: PMID 37093124]
Other statements:
- KIP2
- microtubule plus end polymerase activity
- microtubule polymerization
- tubulin binding